Type: protein
Organism: Homo sapiens

Curated causal relations that act on it:
- CDK5RAP2 (CDK5 regulatory subunit-associated protein 2) up-regulates the activity of [this protein] by relocalization.
  Evidence (PMID 26297806; Homo sapiens, HeLa cell): Primary microcephaly (MCPH) associated proteins CDK5RAP2, CEP152, WDR62 and [this protein] colocalize at the centrosome. We found that they interact to promote centriole duplication and form a hierarchy in which each is required to localize another to the centrosome, with CDK5RAP2 at the apex, and CEP152, WDR62 and [this protein] at sequentially lower positions. MCPH proteins interact with distinct centriolar satellite proteins; CDK5RAP2 interacts with SPAG5 and CEP72, CEP152 with CEP131, WDR62 with MOONRAKER, and [this protein] with CEP90 and CCDC14. These satellite proteins localize their cognate MCPH interactors to centrosomes and also promote centriole duplication. Consistent with a role for satellites in microcephaly, homozygous mutations in one satellite gene, CEP90, may cause MCPH. The satellite proteins, with the exception of CCDC14, and MCPH proteins promote centriole duplication by recruiting CDK2 to the centrosome.

Regulated entity: CEP63
Identifier: Q96MT8
Protein name: Centrosomal protein of 63 kDa